Relations of Homo sapiens LINC00502 in Comparative Toxicogenomics Database, through Pathway Commons

LINC00502 is affected by bisphenol A [PMID 31601247].